three disacharide linked murein units (tetrapeptide crosslinked tetrapeptide (A2pm->D-ala) & tetrapeptide corsslinked tetrapeptide (A2pm->D-ala)) (middle of chain) (cpd15508) in ModelSEED biochemistry

formula C111H167N21O58, charge -6, mass 2721.0

BiGG murein4px4px4p

Formed in:
- H2O + three disacharide linked murein units (pentapeptide crosslinked tetrapeptide (A2pm->D-ala) tetrapeptide corsslinked tetrapeptide (A2pm->D-ala)) (middle of chain) <=> D-Alanine + three disacharide linked murein units (tetrapeptide crosslinked tetrapeptide (A2pm->D-ala) & tetrapeptide corsslinked tetrapeptide (A2pm->D-ala)) (middle of chain) (rxn08891, EC 3.4.16.4)
Consumed in:
- H2O + three disacharide linked murein units (tetrapeptide crosslinked tetrapeptide (A2pm->D-ala) & tetrapeptide corsslinked tetrapeptide (A2pm->D-ala)) (middle of chain) <=> three disacharide linked murein units (tetrapeptide crosslinked tetrapeptide (A2pm->D-ala), one uncrosslinked tetrapaptide) (middle of chain) (rxn08898)